Hydrogen sulfide biosynthesis in Brucella canis (strain ATCC 23365 / NCTC 10854 / RM-666)

Class: Sulfur metabolism

Sub-pathway: sulfite from sulfate
Step 1 of 3: Sulfate adenylyltransferase subunit 2, gene cysD (BCAN_A0197), UniProt A9M7D7, EC 2.7.7.4
  sulfate + ATP + H(+) = adenosine 5'-phosphosulfate + diphosphate [RHEA:18133]
  Function: With CysN forms the ATP sulfurylase (ATPS) that catalyzes the adenylation of sulfate producing adenosine 5'-phosphosulfate (APS) and diphosphate, the first enzymatic step in sulfur assimilation pathway. APS synthesis involves the formation of a high-energy phosphoric-sulfuric acid anhydride bond driven by GTP hydrolysis by CysN coupled to ATP hydrolysis by CysD.
  Evidence for the pathway: by sequence model
